EC 6.2.1.37: 3-hydroxybenzoate-CoA ligase (BRENDA)
Reaction: ATP + 3-hydroxybenzoate + CoA = AMP + diphosphate + 3-hydroxybenzoyl-CoA
Class: Ligases > Forming carbon-sulfur bonds > Acid-thiol ligases
Synonyms: 3-hydroxybenzoate-CoA/4-hydroxybenzoate-CoA ligase, 3-hydroxybenzoate—coenzyme A ligase (AMP-forming), 3-hydroxybenzoyl coenzyme A synthetase, 3-hydroxybenzoyl-CoA ligase, 3-hydroxybenzoyl-CoA synthetase, 3HBL, 4-hydroxybenzoate-CoA ligase
MetaCyc pathways: tetrahydroxyxanthone biosynthesis (from 3-hydroxybenzoate)

Protein:
- Centaurium erythraea, Hypericum androsaemum [Barillas 1997, Schmidt 1997, Barillas 2000]
- hbcL1 (Q5P0J2); Azoarcus sp., Azoarcus sp. EbN1 [Ding 2007]
- hcl (Q9AJS8); Thauera aromatica [Laempe 2001, Ding 2007]

Natural substrates and products:
- ATP + 3-hydroxybenzoate + CoA -> AMP + diphosphate + 3-hydroxybenzoyl-CoA (the bifunctional enzyme is also active with 4-hydroxybenzoate (cf. EC 6.2.1.27)); Thauera aromatica [Ding 2007]
- ATP + 3-hydroxybenzoate + CoA -> AMP + diphosphate + 3-hydroxybenzoyl-CoA (the enzyme is involved in the anaerobic hydroxybenzoate metabolism); Thauera aromatica [Laempe 2001]
- ATP + 3-hydroxybenzoate + CoA -> AMP + diphosphate + 3-hydroxybenzoyl-CoA (the enzyme is involved in the biosynthesis of xanthones); Centaurium erythraea [Barillas 2000]
- ATP + 3-hydroxybenzoate + CoA -> AMP + diphosphate + 3-hydroxybenzoyl-CoA (the enzyme is involved in xanthone biosynthesis); Centaurium erythraea, Hypericum androsaemum [Barillas 1997, Schmidt 1997]

Substrates and products:
- no activity with 2-hydroxybenzoate, 2,3-dihydroxybenzoate, 3,4-dihydroxybenzoate, 3,5-dihydroxybenzoate and cinnamic acid; Centaurium erythraea [Barillas 1997]
- the enzyme shows low activity towards benzoate, 4-aminobenzoate, 3-aminobenzoate, 3-fluorobenzoate, 4-fluorobenzoate, 3-chlorobenzoate, and 4-chlorobenzoate. There is no activity with 3,4-dihydroxybenzoate, 2,3-dihydroxybenzoate, and 2-hydroxybenzoate as substrates; Thauera aromatica [Laempe 2001]
- ATP + 3-hydroxybenzoate + CoA -> AMP + diphosphate + 3-hydroxybenzoyl-CoA; Centaurium erythraea [Barillas 2000]
- ATP + 3-hydroxybenzoate + CoA -> AMP + diphosphate + 3-hydroxybenzoyl-CoA (the bifunctional enzyme is also active with 4-hydroxybenzoate (cf. EC 6.2.1.27). Activity with 4-hydroxybenzoate is 17% of the activity with 3-hydroxybenzoate); Centaurium erythraea [Barillas 1997]
- ATP + 3-hydroxybenzoate + CoA -> AMP + diphosphate + 3-hydroxybenzoyl-CoA (the bifunctional enzyme is also active with 4-hydroxybenzoate (cf. EC 6.2.1.27). Activity with 4-hydroxybenzoate is 69% compared to 3-hydroxybenzoate); Hypericum androsaemum [Schmidt 1997]
- ATP + 3-hydroxybenzoate + CoA -> AMP + diphosphate + 3-hydroxybenzoyl-CoA (the bifunctional enzyme is also active with 4-hydroxybenzoate (cf. EC 6.2.1.27). Activity with 4-hydroxybenzoate is 83% of the activity with 3-hydroxybenzoate); Thauera aromatica [Laempe 2001]
- ATP + 3-hydroxybenzoate + CoA -> AMP + diphosphate + 3-hydroxybenzoyl-CoA (the bifunctional enzyme is also active with 4-hydroxybenzoate (cf. EC 6.2.1.27). kcat/Km for 4-hydroxybenzoate is 75% compared to the value for 3-hydroxybenzoate); Thauera aromatica [Ding 2007]
- ATP + 3-hydroxybenzoate + CoA -> AMP + diphosphate + 3-hydroxybenzoyl-CoA (the bifunctional enzyme is also active with 4-hydroxybenzoate, with 2.3fold higher activity compared to 3-hydroxybenzoate (cf. EC 6.2.1.27)); Azoarcus sp., Azoarcus sp. EbN1 [Ding 2007]

Metals and ions:
- Mg2+ (strictly dependent on Mg2+ or Mn2+ ions, with concentrations of 0.5 mM leading to maximum activity. No enzyme activity was found in the presence of Ca2+); Centaurium erythraea [Barillas 2000]
- Mn2+ (strictly dependent on Mg2+ or Mn2+ ions, with concentrations of 0.5 mM leading to maximum activity. No enzyme activity was found in the presence of Ca2+); Centaurium erythraea [Barillas 2000]

KM:
- 0.0085 mM for CoA (pH 7.5, 35°C); Centaurium erythraea [Barillas 2000]
- 0.0147 mM for 3-hydroxybenzoate (pH 7.5, 35°C); Centaurium erythraea [Barillas 2000]
- 0.06 mM for 3-hydroxybenzoate (pH 7.8, 30°C); Thauera aromatica [Laempe 2001]
- 0.1 mM for 3-hydroxybenzoate (pH and temperature not specified in the publication); Thauera aromatica [Ding 2007]
- 0.229 mM for ATP (pH 7.5, 35°C); Centaurium erythraea [Barillas 2000]

kcat:
- 15 s-1 for 3-hydroxybenzoate (pH and temperature not specified in the publication); Thauera aromatica [Ding 2007]

kcat/KM:
- 150 mM-1 s-1 for 3-hydroxybenzoate (pH and temperature not specified in the publication); Thauera aromatica [Ding 2007]

Specific activity:
- 14.3 µmol/min/mg (pH and temperature not specified in the publication); Thauera aromatica [Ding 2007]
- 4.12 µmol/min/mg (pH 7.8, 30°C); Thauera aromatica [Laempe 2001]

Expression:
- up-regulated (induction during anaerobic growth with by 3-hydroxybenzoate); Thauera aromatica [Laempe 2001]

Source tissue:
- cell suspension culture; Hypericum androsaemum, Centaurium erythraea [Schmidt 1997, Barillas 2000]
- cell suspension culture (3-hydroxybenzoate-CoA ligase is detected not only in 3-hydroxybenzoate-grown cells but also in catechol- and protocatechuate-grown cells. The enzyme is not detected in phenol-, 4-hydroxybenzoate-, and benzoate-grown cells); Thauera aromatica [Ding 2007]
- cell suspension culture (in the course of culture growth, the activities of both enzymes increase from day 6 and reached maxima at day 10. This correlates well with the increases in the cell fresh weight and the xanthone content that starts also at day 6); Centaurium erythraea [Barillas 1997]

Subunits:
- two polypeptides of 41500 Da and 40500 Da are detected by SDS-PAGE, difference in their apparent molecular masses can not be attributed to glycosylation; Centaurium erythraea [Barillas 2000]
- x * 53694, calculated from sequence; Azoarcus sp. [Ding 2007]
- x * 54000, SDS-PAGE; Azoarcus sp. [Ding 2007]
- x * 57500, SDS-PAGE; Thauera aromatica [Ding 2007]
- monomer (1 * 60000, SDS-PAGE); Thauera aromatica [Laempe 2001]

Molecular weight:
- 50000 Da (gel filtration); Centaurium erythraea [Barillas 1997, Barillas 2000]
- 53694 Da (x * 53694, calculated from sequence); Azoarcus sp. [Ding 2007]
- 54000 Da (x * 54000, SDS-PAGE); Azoarcus sp. [Ding 2007]
- 57500 Da (x * 57500, SDS-PAGE); Thauera aromatica [Ding 2007]
- 60000 Da (gel filtration); Thauera aromatica [Laempe 2001]

pH optimum:
- 7; Centaurium erythraea [Barillas 1997]
- 7.5; Centaurium erythraea [Barillas 2000]
- 8.5; Hypericum androsaemum [Schmidt 1997]
- 9 (or above. At a pH of above 9 the coupled spectrophotometric assay becomes limited due to instability of the substrates); Thauera aromatica [Laempe 2001]

pH range:
- 6.5-8.5 (pH 6.5: about 50% of maximal activity, pH 8.5: about 50% of maximal activity); Centaurium erythraea [Barillas 2000]
- 7-9 (pH 7.0: 20% of the activity at pH 9, pH 8.0: 65% of the activity at pH 9); Thauera aromatica [Laempe 2001]

Temperature optimum:
- 20-30 °C; Centaurium erythraea [Barillas 1997]
- 25 °C; Hypericum androsaemum [Schmidt 1997]
- 35 °C; Centaurium erythraea [Barillas 2000]

Stability:
- glycerol, 5% does not affect enzyme stability; Centaurium erythraea [Barillas 2000]
- the enzyme could be stored frozen for several months without appreciable loss of activity; Centaurium erythraea [Barillas 2000]

Storage:
- 4°C, crude extracts prepared with 0.1 M potassium phosphate buffer, pH 7.5, complete loss of activity within 24 h; Centaurium erythraea [Barillas 2000]
- the enzyme could be stored frozen for several months without appreciable loss of activity; Centaurium erythraea [Barillas 2000]

Organic solvents:
- Glycerol (5%, does not affect enzyme stability); Centaurium erythraea [Barillas 2000]

Cloning:
- expression of the C-terminal His6-tagged protein in Escherichia coli BL21; Thauera aromatica [Ding 2007]
- the gene product is expressed as a C-terminal His10-tagged protein in Escherichia coli BL21(DE3); Azoarcus sp. [Ding 2007]

Names used:
- 3-hydroxybenzoate-CoA/4-hydroxybenzoate-CoA ligase (bifunctional enzyme EC 6.2.1.27/6.2.1.37); Thauera aromatica [Ding 2007]
- 3-hydroxybenzoate-coenzyme A ligase (AMP-forming); Thauera aromatica [Laempe 2001]
- 3-hydroxybenzoyl coenzyme A synthetase; Thauera aromatica [Laempe 2001]
- 3-hydroxybenzoyl-CoA ligase; Thauera aromatica [Laempe 2001]
- 3-hydroxybenzoyl-CoA synthetase; Thauera aromatica [Laempe 2001]
- 3HBL; Centaurium erythraea [Barillas 2000]
- 4-hydroxybenzoate-CoA ligase; Azoarcus sp. [Ding 2007]

References:
[Barillas 1997] Barillas, W.; Beerhues, L. 3-Hydroxybenzoate:coenzyme A ligase and 4-coumarate:coenzyme A ligase from cultured cells of Centaurium erythraea (1997), Planta, 202, 112-116.
[Schmidt 1997] Schmidt, W.; Beerhues, L. Alternative pathways of xanthone biosynthesis in cell cultures of Hypericum androsaemum (1997), FEBS Lett., 420, 143-146.
[Barillas 2000] Barillas, W.; Beerhues, L. 3-Hydroxybenzoate:coenzyme A ligase from cell cultures of Centaurium erythraea: isolation and characterization (2000), Biol. Chem., 381, 155-160.
[Laempe 2001] Laempe, D.; Jahn, M.; Breese, K.; Schägger, H.; Fuchs, G. Anaerobic metabolism of 3-hydroxybenzoate by the denitrifying bacterium Thauera aromatica (2001), J. Bacteriol., 183, 968-979.
[Ding 2007] Ding, B.; Schmeling, S.; Fuchs, G. Anaerobic metabolism of catechol by the denitrifying bacterium Thauera aromatica - a result of promiscuous enzymes and regulators? (2007), J. Bacteriol., 190, 1620-1630.